ETV4: pathway-derived functional interactions
Reactome functional interaction network. Organism: Homo sapiens.

- ETV4 acts on [expression control] APOH, BCHE, BDKRB1, CETP, CXCL8, ECE1, ERBB2, ETS2, HPGD, HPSE, MMP13, MMP2, MMP3, MMP7, MMP9, NANOS3, SGPP1, SURF2, SYN2, TGFBR2, TIMP1, TIMP2, TNF, VIM, WT1.
- ETV4 acts on and is acted on by [expression control] ETS1, FOS, USF1.
- ETV4 is acted on by [activation] STK11.
- ETV4 is acted on by [expression control] BATF, CCNT2, E2F6, EGR1, EP300, FOSL1, FOXA1, FOXA2, GABPA, GATA1, GATA2, HDAC2, HNF4A, HNF4G, JUN, JUNB, JUND, MAFK, MAX, MXI1, MYC, NFYB, RAD21, REST, SMARCA4, TAL1, TBP, TCF7L2, USF2, YY1.
- ETV4 is functionally linked, without direction, to [same complex, shared input] NCOA3.